# HIV transmembrane fusion protein gp41
KEGG ortholog K24801
Symbol: gp41

## Pathways
* Viral genome structure (map03230)
* Viral life cycle - HIV-1 (map03250)
* Virion - Human immunodeficiency virus (map03260)

## Functional classification
* KEGG Orthology (KO) > Brite Hierarchies > Viral protein families > Viral proteins
* Viral proteins > ssRNA-RT viruses > Human immunodeficiency virus

## References
* Helseth E et al. Changes in the transmembrane region of the human immunodeficiency virus type 1 gp41 envelope glycoprotein affect membrane fusion. J Virol 64:6314-8 (1990) PMID:2243396
